triphenylethylene
Xenopus laevis, Comparative Toxicogenomics Database, MeSH C037749

Interactions in context:
- triphenylethylene binds to and results in increased activity of ESR2.L protein (PMID 33049310)
